midecamycin
Danio rerio, Comparative Toxicogenomics Database, MeSH C026483

Midecamycin results in increased expression of mRNA:
- fosab, g6pc1a.1, igfbp1b, man2b2 (PMID 32454074)

Midecamycin results in decreased expression of mRNA:
- aoc1, chia.3 (PMID 32454074)

Effects on cell and tissue processes:
- midecamycin results in increased lipid droplet formation, in Liver (PMID 32454074)
